L-leucine biosynthesis in Chromobacterium violaceum (strain ATCC 12472 / DSM 30191 / JCM 1249 / CCUG 213 / NBRC 12614 / NCIMB 9131 / NCTC 9757 / MK)

Class: Amino-acid biosynthesis

Sub-pathway: L-leucine from 3-methyl-2-oxobutanoate
Step 1 of 4: 2-isopropylmalate synthase, gene leuA (CV_0595), UniProt Q7P0H2, EC 2.3.3.13
  3-methyl-2-oxobutanoate + acetyl-CoA + H2O = (2S)-2-isopropylmalate + CoA + H(+) [RHEA:21524]
  Cofactors: Mn(2+)
  Location: Cytoplasm
  Evidence for the pathway: by sequence model
Step 2 of 4: 3-isopropylmalate dehydratase large subunit, gene leuC (CV_2784), UniProt Q7NUB6, EC 4.2.1.33
  (2R,3S)-3-isopropylmalate = (2S)-2-isopropylmalate [RHEA:32287]
  Cofactors: [4Fe-4S] cluster
  Function: Catalyzes the isomerization between 2-isopropylmalate and 3-isopropylmalate, via the formation of 2-isopropylmaleate.
  Evidence for the pathway: by sequence model
Step 2 of 4: 3-isopropylmalate dehydratase small subunit 1, gene leuD1 (CV_2168), UniProt Q7NW22, EC 4.2.1.33
  (2R,3S)-3-isopropylmalate = (2S)-2-isopropylmalate [RHEA:32287]
  Evidence for the pathway: by sequence model
Step 2 of 4: 3-isopropylmalate dehydratase small subunit 2, gene leuD2 (CV_2782), UniProt Q7NUB8, EC 4.2.1.33
  (2R,3S)-3-isopropylmalate = (2S)-2-isopropylmalate [RHEA:32287]
  Function: Catalyzes the isomerization between 2-isopropylmalate and 3-isopropylmalate, via the formation of 2-isopropylmaleate.
  Evidence for the pathway: by sequence model
Step 3 of 4: 3-isopropylmalate dehydrogenase, gene leuB (CV_2778), UniProt Q7NUC2, EC 1.1.1.85
  (2R,3S)-3-isopropylmalate + NAD(+) = 4-methyl-2-oxopentanoate + CO2 + NADH [RHEA:32271]
  Cofactors: Mg(2+), Mn(2+)
  Location: Cytoplasm
  Evidence for the pathway: by sequence model
